Regulated operon: dnaAN
Species: Bacillus subtilis 168
Database: DBTBS 4.1

Genes; Synonyms; Direction; Genome position; function, COG ID and conserved groups, where given
dnaA; dnaK; +; 410..1750; COG0593L; dnaA-BAC dnaA-STA dnaA-STR dnaK-BAC dnaK-MYC dnaK-STA
dnaN; dnaK; +; 1939..3075; COG0592L; dnaN-BAC dnaN-STA dnaN-STR x1222-CLO dnaK-BAC dnaK-MYC dnaK-STA
Operon evidence: Northern blotting (2.9 kb transcript); transcriptional experiments
Reference: Ogura Y, et al. (2001), Moriya S, et al. (1988), Moriya S, et al. (1985), Ogasawara N, et al. (1985), BSORF
Comments: Readthrough terminator downstream of dnaA, leading to a 1.7 kb transcript. The earlier result (Ogasawara et al., 1985) showing an internal promoter in front of dnaN is incorrect (Ogura et al., 2001; Ogasawara, personal communication). The Northern blotting experiments listed in BSORF suggest that readthrough may occur at the terminator downstream of dnaN.
Binding factor
Regulation; Location; Absolute position; Binding seq.(cis-element); Experimental evidence
DnaA; Negative; -170:-147; 4215593..10; TCACGCATGTGGATATCTTTTTCG
Fukuoka T, et al. (1990): FT (medium)
DnaA; Negative; -146:-120; 11..37; GCTTTTTTTAGTATCCACAGAGGTTAT
Fukuoka T, et al. (1990): FT (medium)
DnaA; Negative; -133:-107; 24..50; TCCACAGAGGTTATCGACAACATTTTC
Fukuoka T, et al. (1990): FT (medium)
DnaA; Negative; -99:-80; 58..77; CAACCCCTGTGGACAAGGTT
Fukuoka T, et al. (1990): FT (medium)
DnaA; Negative; -64:-36; 93..121; CCGCTTTGTGGATAAGATTGTGACAACCA
Fukuoka T, et al. (1990): FT (strong)
DnaA; Negative; +30:+63; 186..219; TTCCTCTTTATCCACAAAGTGTGGATAAGTTGTG
Fukuoka T, et al. (1990): FT (strong)
DnaA; Negative; +80:+97; 246..263; AGGTTGTCCACAAGTTGT
Fukuoka T, et al. (1990): FT (medium)
DnaA; Negative; between dnaA and dnaN; 1767..1837; TCGGGGAAAGTGTGAATAACTTTTCGGAAGTCATACACAGTCTGTCCACATGTGGATAGGCTGTGTTTCCT
Fukuoka T, et al. (1990): FT (medium)
DnaA; Negative; between dnaA and dnaN; 1843..1871; TTTCACAACTTATCCACAAATCCACAGGC
Fukuoka T, et al. (1990): FT (strong)
SigA; Promoter; -47:+18; 110..174; TTGTGACAACCATTGCAAGCTCTCGTTTATTTTGGTATTATATTTGTGTTTTAACTCTTGATTAC
Moriya S, et al. (1988): S1 Ogasawara N, et al. (1985): S1
Spo0A; Negative; ND; ND; ND
Molle V, et al. (2003): GS CH
Terminator sequence; Absolute position; Position from stop codon; Free energy [kcal/mol]
Downstream of
ACACTGCTGCCGACCCGTCGGCAGCTTTTCTATTCGGTAT >>>>>>>> <<<<<<<<
dnaN
